Foxq1 (forkhead box Q1)
Mus musculus, TRRUST v2

Content: regulatory links found by sentence-based text mining and checked by hand

Repressed targets (2):
- Cdh1 (cadherin 1): PMID 21285253
- Mylk (myosin, light polypeptide kinase): PMID 10896677
